Wee1: innate immunity interactions
Curated in InnateDB. Organism: Mus musculus.

Rela interacts with Wee1 (physical association; Wee1 dna). chromatin immunoprecipitation assay, macrophage, bone marrow, PMID 23932714